Organism: Homo sapiens
Source: PhosphoSitePlus regulatory sites

Modified sites with a known effect (5):
- Y360 phosphorylation: TDDPATLyAVVENVP | domain Death | process: transcription, induced | PMID 21724995
- S381 phosphorylation: FVRRLGLsDHEIDRL | domain Death | function: molecular association, regulation | process: cell motility, induced; transcription, induced | protein binding: TRADD (induced) | PMID 21724995
- Y401 phosphorylation: RCLREAQySMLATWR | domain Death | process: transcription, induced | PMID 21724995
- T411 phosphorylation: LATWRRRtPRREATL | domain Death | function: molecular association, regulation; phosphorylation | process: apoptosis, induced; signaling pathway regulation | protein binding: GRB2 (disrupted) | note: decrease ERK, Akt and STAT3 phosphorylation; non-canonical TNF-alpha signaling, necrosis induced | PMID 32159413
- T417 phosphorylation: RTPRREAtLELLGRV | domain Death | function: molecular association, regulation; phosphorylation | process: apoptosis, induced; signaling pathway regulation | protein binding: GRB2 (disrupted) | note: decrease ERK, Akt and STAT3 phosphorylation; non-canonical TNF-alpha signaling, necrosis induced | PMID 32159413

Protein: TNFRSF1A (TNF receptor superfamily member 1A)
Protein type: Membrane protein, integral; Receptor, cytokine
UniProt: P19438
